3-aminobenzamide
Drosophila melanogaster, Comparative Toxicogenomics Database, MeSH C025160

3-aminobenzamide results in increased expression of mRNA:
- lncRNA:Hsromega (PMID 9364937)
